Pathway figure: Domain architecture and proposed signal transduction pathway for XssS/XssR/XssQ
Paper: Biosynthesis of a sulfated exopolysaccharide, synechan, and bloom formation in the model cyanobacterium Synechocystis sp. strain PCC 6803. Kaisei Maeda, et al. eLife. 2021;10:e66538. PMC8205485, F2

Caption: Hybrid-type histidine kinase XssS presumably senses a cold signal and transduces it to the response regulator XssR, which in turn activates the transcription of extracellular sulfated polysaccharide biosynthesis (xss) genes via the signal transduction ATPase with numerous domains (STAND) protein XssQ. Generally, STAND proteins consist of the three-domain module, sensor region, and effector region13. In XssQ, the three-domain module consisting of the NACHT (NAIP [neuronal apoptosis inhibitor protein], CIIA [MHC class II transcription activator], HET-E, and TP1 [mammalian telomerase-associated proteins]) domain (PF05729), HD1 (helical domain 1), and WHD (winged helix domain) responds to a signal from XssR and oligomerizes, leading to the activation of the N-terminal effector domain (helix-turn-helix XRE family domain [SM00530]).
